mitofusin 2
Class: enzyme
Family: Mitofusin proteins
Genes: human MFN2; mouse Mfn2

Ligands:
1. compound 13B [PMID: 32506913] (activator, activation; pEC50 8.1; mouse; PMID 32506913)